N-(30-hydroxytriacontanoyl)-(6R)-6-hydroxysphingosine (cpd47618) in ModelSEED biochemistry

formula C48H95NO5, charge 0, mass 766.282; SMILES CCCCCCCCCCCC[C@@H](O)/C=C/[C@@H](O)[C@H](CO)NC(=O)CCCCCCCCCCCCCCCCCCCCCCCCCCCCCO; InChIKey QLQOFLVTEGHRHA-VLZBYBDGSA-N

Synonyms: N-(30-hydroxytriacontanoyl)-(6R)-6-hydroxy-4-sphingenine

MetaCyc CPD-22028

Formed in:
- (6R)-6-hydroxysphingosine + 30-hydroxytriacontanoyl-CoA <=> CoA + H+ + N-(30-hydroxytriacontanoyl)-(6R)-6-hydroxysphingosine (rxn60050)
Consumed in:
- Triglyceride + N-(30-hydroxytriacontanoyl)-(6R)-6-hydroxysphingosine <=> Diacylglycerides + ceramide E(C30:0)OH(C18:1) (rxn57102)